Reaction: 100 CMP + 1-Phosphatidyl-myo-inositol = 100 myo-inositol + CDP-diacylglycerol
Not balanced or not checked.
Compounds:
- CMP (MNXM1103302; chebi:60377), C9H12N3O8P, charge -2, SMILES NC1=NC(=O)N([C@@H]2O[C@H](COP(=O)([O-])[O-])[C@@H](O)[C@H]2O)C=C1
- 1-Phosphatidyl-myo-inositol (MNXM730340; seedM:cpd11822)
- myo-inositol (MNXM1105941; chebi:17268), C6H12O6, charge 0, SMILES O[C@H]1[C@H](O)[C@@H](O)[C@H](O)[C@@H](O)[C@H]1O
- CDP-diacylglycerol (MNXM732256; seedM:cpd11427), C14H17N3O15P2*2, charge -2, SMILES [*]C(=O)OC[C@H](COP(=O)([O-])OP(=O)([O-])OC[C@H]1O[C@@H](N2C=CC(N)=NC2=O)[C@H](O)[C@@H]1O)OC([*])=O

The same reaction in each source database:
- ModelSEED: L-Inositol + 0.01 CDP-diacylglycerol = CMP + 0.01 1-Phosphatidyl-myo-inositol

Names: phosphatidylinositol synthase, yeast-specific; PINOS_SC

Source identifiers: ModelSEED rxn09536
MetaNetX MNXR144636
